ferrichrome biosynthesis (MetaCyc pathway; reactions matched in BKMS-react)

-  (EC 2.3.1); N6-hydroxylysine N-acetyltransferase (EC 2.3.1.102): acetyl-CoA + L-N5-hydroxyornithine = CoA + N5-acetyl-N5-hydroxyornithine
   note: natural substrates
   ids: MetaCyc RXN-11130; BRENDA BS320251
-  (EC 6.3.2): N5-acetyl-N5-hydroxy-L-ornithine + glycine + Fe3+ + ATP = ferrichrome + AMP + diphosphate + H2O + H+
   note: natural substrates
   ids: MetaCyc RXN-15983
Gene names in square brackets are Swiss-Prot proteins with that EC number.